DctSR two-component signal transduction system

Organism: Bacillus subtilis 168
Source: BsubCyc 2.6

Reactions in order:
1. dctS (BSU04450) product [cell envelope (sensu Gram-positive Bacteria)] + dctR (BSU04460) product [cytosol] => dctS (BSU04450) product [cell envelope (sensu Gram-positive Bacteria)] + dctR (BSU04460) product [cytosol] (RXN8J2-40)
   no enzyme is linked to this step in the database
2. ATP [cytosol] + dctS (BSU04450) product [cell envelope (sensu Gram-positive Bacteria)] => ATP [cytosol] + dctS (BSU04450) product [cell envelope (sensu Gram-positive Bacteria)] (RXN8J2-41)
   no enzyme is linked to this step in the database

Genes (2): dctR, dctS

Identifier: PWY8J2-18
Pathway class: Signal transduction pathways
